5,10-Methenyl-tetrahydro-folic acid + H2O = 10-Formyl-tetrahydro-folic acid ( Folate metabolism )

Organism: Homo sapiens
Source: INOH (Pathway Commons 12) MI0035674

Steps:

Reaction 1: Hydrolysis
Reaction: H2O + 5,10-Methenyl-tetrahydro-folic acid <=> 10-Formyl-tetrahydro-folic acid
Takes place in: cell
Catalyst: MTHFD2 | MTHFD1 | MTHFD1L
Where:
  5,10-Methenyl-tetrahydro-folic acid = (6R)-5,10-methenyltetrahydrofolic acid
Follows, from another pathway: 5-Formimino-tetrahydro-folic acid = 5,10-Methenyl-tetrahydro-folic acid + NH3 ( Folate metabolism ); NAD+ + 5,10-Methylene-tetrahydro-folic acid = NADH + 5,10-Methenyl-tetrahydro-folic acid ( Folate metabolism )

Genes (3): MTHFD1, MTHFD1L, MTHFD2